Target: calpain 2
Class: enzyme
Family: C2: Calpain
Genes: human CAPN2; mouse Capn2; rat Capn2

Ligands:
1. compound 19 [PMID: 8831774] (inhibitor, inhibition, selective; pIC50 7.8; human; PMID 8831774)
2. compound 5a [PMID: 20690647] (inhibitor, inhibition; pKi 7.2; pig; PMID 20690647)